Curated chemical-gene interactions, Comparative Toxicogenomics Database
Organism: Homo sapiens

Effects on cell and tissue processes:
- the compound results in decreased histamine secretion mediated by immunoglobulin, in Lung (PMID 7542355)

Compound: AH 21-132 (MeSH C044843)
